tetrabromobisphenol S
Rattus norvegicus, Comparative Toxicogenomics Database, MeSH C000708656

Tetrabromobisphenol S results in increased expression of mRNA:
- Trhr, Tshb (PMID 37487893)

Tetrabromobisphenol S results in decreased expression of mRNA:
- Thrb (PMID 37487893)

Effects on cell and tissue processes:
- tetrabromobisphenol S inhibits the reaction [Triiodothyronine results in increased negative regulation of cell death], in Pituitary Gland, Epithelial Cells, Cell Line, Tumor (PMID 37487893)
